Pathway figure: a) Classic reaction of ninhydrin with primary amino acids yielding a dimeric imine product, Ruhemann's purple, commonly used for amino acid detection
Paper: Amine‐Triggered Azabenz‐Annulation of Cyclic Secondary Amine‐Functionalized Perylene Diimides for Dual‐Mode Sensing. Irene E. Park, et al. Chemistry. 2026 Mar 25;32(22). PMC13250365, F2

Caption: a) Classic reaction of ninhydrin with primary amino acids yielding a dimeric imine product, Ruhemann's purple, commonly used for amino acid detection. b) Pictet‐Spengler reaction of ninhydrin with L‐tryptophan methyl ester, forming a cyclic secondary amine, followed by nucleophilic attack by an alcoholic solvent and subsequent oxidative aromatization to form an azabenz‐annulated product.[32, 33] c) Related solvolysis pathway yielding a ring‐cleaved pyrrolic system from a ninhydrin‐derived cyclic secondary amine.[34] d) Stepwise conversion of AminoPDI (1), IminePDI (2) to CyNHPDI (N1) via Pictet‐Spengler condensation reaction using ninhydrin, and to AzaBPDI upon exposure to nucleophiles
